MNXR131519: reaction in the MetaNetX namespace

Reaction: L-aspartate (MNXM1364497) + H(+) (MNXM1) + 4-nitroaniline (MNXM2087) = Aspartic acid-beta-4-nitroanilide (MNXM167139) + H2O (WATER)
Mass and charge balanced.
Compounds:
- L-aspartate (MNXM1364497; chebi:29991), C4H6NO4, charge -1, SMILES [NH3+][C@@H](CC(=O)[O-])C(=O)[O-]
- H(+) (MNXM1; mnx:PROTON), H, charge 1, SMILES [H+]
- 4-nitroaniline (MNXM2087; chebi:17064), C6H6N2O2, charge 0, SMILES NC1=CC=C([N+](=O)[O-])C=C1
- Aspartic acid-beta-4-nitroanilide (MNXM167139; sabiorkM:22917), C10H11N3O5, charge 0, SMILES O=C(O)CCN=C(O)NC1=CC=C([N+](=O)[O-])C=C1
- H2O (WATER; mnx:WATER), H2O, charge 0, SMILES [H]O[H]
EC numbers: 3.4.11.10 (bacterial leucyl aminopeptidase); 3.4.11.21 (aspartyl aminopeptidase); 3.5.1.26 (N(4)-(beta-N-acetylglucosaminyl)-L-asparaginase)

The same reaction in each source database:
- SABIO-RK 12819: H2O + Aspartic acid-p-nitroanilide = L-Aspartate + 4-Nitroaniline
- SABIO-RK 7821: H2O + Aspartic acid-beta-4-nitroanilide = L-Aspartate + 4-Nitroaniline
